MNXR144316: sterol 3beta-glucosyltransferase

Reaction: UDP (MNXM1102128) + 5alpha-Cholestan-3beta-ol 3beta-D-glucoside (MNXM166585) = UDP-alpha-D-glucose (MNXM1364019) + cholestanol (MNXM731143)
Not balanced or not checked.
EC numbers: 2.4.1.173 (sterol 3beta-glucosyltransferase)

The same reaction in each source database:
- SABIO-RK 10395: UDPglucose + 5alpha-Cholestan-3beta-ol = UDP + 5alpha-Cholestan-3beta-ol 3beta-D-glucoside
